EC 2.7.11.18: myosin-light-chain kinase (BRENDA) (part 2 of 12)

Protein (continued):
- MYLK (Q15746) (MYLK (Q15746): splicing variant 1, i.e. isozyme MLCK1; 2 endothelial isozymes MLCK1 and MLCK2; MYLK (Q15746): splicing variant 2, i.e. isozyme MLCK2; 2 endothelial isozymes MLCK1 and MLCK2); Homo sapiens [Clayburgh 2004]
- MYLK (Q15746), MYLK2 (Q9H1R3); Homo sapiens [Pai 2020]
- MYLK (Q15746), MYLK2 (Q9H1R3) (MYLK (Q15746): smooth muscle isozyme MYLK; MYLK2 (Q9H1R3): skeletal/cardiac muscle isozyme MYLK2); Homo sapiens [Shimizu 2006]
- MYLK (Q28824); Bos taurus [Xie 2009]
- MYLK (Q28824) (MYLK (Q28824): isolation of cDNA from bovine stomach); Bos taurus [Kobayashi 1992]
- Mylk (Q6PDN3); Mus musculus [Chan 2008, Chen 2014]
- MYLK2 (P07313); Oryctolagus cuniculus [Takio 1985, Takio 1986]
- MYLK2 (P07313) (MYLK2 (P07313): domain characterization of the skeletal muscle enzyme); Oryctolagus cuniculus [Davis 2001, Herring 1990, Ikura 1992]
- Mylk2 (P20689); Rattus norvegicus [Horman 2008]
- Mylk2 (P20689) (Mylk2 (P20689): tissue distribution); Rattus norvegicus [Roush 1988]
- MYLK2 (Q9H1R3); Homo sapiens [Deloukas 2001, Davis 2001]
- Mylk3 (Q3UIZ8); Mus musculus, Mus musculus CF-1 [McGinnis 2015]
- Mylk3 (Q3UIZ8) (two isoforms X1 and isoform X2); Mus musculus, Mus musculus C57BL/6N/C57BL/6J [Taniguchi 2015]
- mylk5 (F1QPV1); Danio rerio, Danio rerio TL [Lou 2015]

Natural substrates and products:
- 14-3-3 binding of nmMLCK; Homo sapiens [Shen 2015]
- Human T cell leukemia virus 1-infected lymphocytes can cause a breakdown of the blood-brain barrier inducing an increase in paracellular endothelial permeability and transcellular migration, this disruption is associated with tight junction disorganization between endothelial cells and altered tight junction proteinexpression involving the enzyme MLCK, enzyme inhibition prevents the changes in endothelial cells, overview; Homo sapiens [Afonso 2007]
- MLCK is a substrate of AMP-activated protein kinase, AMPK; Mus musculus, Gallus gallus, Rattus norvegicus [Horman 2008]
- MLCK is probably involved in development of diabetic nephropathy, overview; Rattus norvegicus [Zhu 2006]
- PKA regulates beta2-integrin avidity activation via a MLCK-dependent pathway, overview; Homo sapiens [Chilcoat 2008]
- actin-myosin interaction of smooth muscle could be activated by the non-kinase activity of MLCK, a mechanism that is quite independent of MLC20 phosphorylation, role of non-kinase activity of myosin light-chain kinase in regulating smooth muscle contraction, overview; Bos taurus [Nakamura 2008]
- actin-myosin interaction of smooth muscle could be activated by the non-kinase activity of MLCK, a mechanism that is quite independent of MLC20 phosphorylation, role of non-kinase activity of myosin light-chain kinase in regulating smooth muscle contraction, overview. MLCK phosphorylated at Ser828 stimulates the ATPase activity of unphosphorylated myosin more effectively than the control MLCK; Gallus gallus [Nakamura 2008]
- cytochalasin-induced increases in paracellular permeability are also mediated by MLC in Caco-2 monolayers; Homo sapiens [Feighery 2008]
- increased MLCK activity accompanies increases in MLC expression, overview; Homo sapiens [Blair 2006]
- infection of brain endothelial cells with Haemophilus somnus causes alterations in brain endothelial cell and blood-brain barrier integrity and causes inflammation involving the enzyme, which acts in rapid cytoskeletal rearrangement, overview; Bos taurus [Behling-Kelly 2007]
- inhibition of MLCK results in spherical cells and marked impairment of adhesion and migration of fibrosarcoma cells, overview; Homo sapiens [Niggli 2006]
- inhibition of the enzyme retards the growth of mammary cancer cells; Mus musculus [Gu 2006]
- inhibition of the enzyme retards the growth of prostate cancer cells; Rattus norvegicus [Gu 2006]
- myosin light chain kinase is central to smooth muscle contraction and required for gastrointestinal motility in mice, overview; Mus musculus [He 2008]
- myosin light-chain kinase contributes to the proliferation and migration of breast cancer cells through cross-talk with activated ERK1/2, overview; Homo sapiens [Zhou 2008]
- non-muscle myosin and smooth muscle myosin are the only known substrates of MLCK in vivo; Gallus gallus [Alcala 2016]
- postnatal decreases in vascular reactivity involve decreases in the thick filament component of myofilament calcium sensitivity, which is measured as the relationship between cytosolic calcium concentration and myosin light chain phosphorylation, relations between myosin light chain phosphorylation and contractile force, overview; Ovis aries [Injeti 2008]
- regulation of the MLCK promoters and gene expression involving myocardin, model, overview; Mus musculus [Herring 2006]
- the differentiation-dependent enzyme splice variant MLCK1 regulates epithelial tight junction permeability, the endothelial isozyme is responsible for Na+-glucose cotransport-induced tight junction regulation; Homo sapiens [Clayburgh 2004]
- the enzyme activity is cell cycle regulated with a decrease in activity during mitosis due to phosphorylation, inhibition of enzyme phosphorylation during mitosis leads to microtubule defects, overview; Homo sapiens [Dulyaninova 2004]
- the enzyme binds to thin filaments with high affinity, myofilament binding by Ig-like modules is blocked by disassembling of the filaments, overview; Oryctolagus cuniculus [Yang 2006]
- the enzyme interacts with macrophage migration inhibition factor MIF in endothelium which may be important for the regulation of both non-muscle cytoskeletal dynamics as well as pathobiological vascular events involving the enzyme; Homo sapiens [Wadgaonkar 2005b]
- the enzyme is a key regulator of various forms of cell motility involving actin and myosin II; Gallus gallus [Dudnakova 2006]
- the enzyme is a potential cytoskeleton integrator through its unique N-terminal domain, the enzyme binds tubulin and actin, and is involved in microtubule/microfilament association; Gallus gallus [Kudryashov 2004]
- the enzyme is involved in inflammation response, including apoptosis, vascular permeability, and leukocyte diapedesis. Single nucleotide polymorphisms are involved in the risk of sepsis-related acute lung injury and asthma; Homo sapiens [Christie 2008]
- the enzyme is involved, probably via microfilament assembly, in sperm chromatin-induced cortical reorganization during oocyte maturation to a polarized egg; Mus musculus [Deng 2005]
- the enzyme is not a regulator of synaptic vesicle trafficking during repetitive exocytosis in cultured hippocampal neurons, overview; Rattus norvegicus [Tokuoka 2006]
- the enzyme mediates eosinophil chemotaxis in a mitogen-activated protein kinase-dependent manner; Homo sapiens [Adachi 2003]
- the enzyme negatively regulates synaptic plasticity and fear learning in the lateral nucleus of the amygdala, the enzyme is involved in memory aquisitoion, rather than in posttraining consolidation of memory, the enzyme may help to prevent aquisition of irrelevant fears, thus enzyme deficiency or defects can lead to pathological fear learning, overview; Rattus norvegicus [Lamprecht 2006]
- the enzyme plays an important role in TNFalpha-dependent induction of NFkappaB activity, mechanism; Homo sapiens [Wadgaonkar 2005a]
- the myosin light chain kinase plays a role in the regulation of epithelial cell survival, and in the generation of pro-survival signals in both untransformed and transformed epithelial cells, apoptosis following inhibition of myosin II activation by MLCK is probably meditated through the death receptor pathway, overview; Mus musculus [Connell 2006]
- ventricular/cardiac muscle isozyme cardiac-MLCK, which is involved in the development of human cardiomyopathy, is an important structural protein that affects physiologic cardiac sarcomere formation and heart development, the cardiac MLCK regulates sarcomere assembly in the vertebrate heart, overview; Homo sapiens [Seguchi 2007]
- ATP + [myosin II regulatory light chain] -> ADP + [myosin II regulatory light chain] phosphate (involved in many cellular cytoskeletal functions); Homo sapiens [Geguchadze 2004]
- ATP + [myosin light chain 2a] -> ADP + [myosin light chain 2a] phosphate (MLC phosphorylation plays a regulatory role in inotropic response to alpha1-adrenergic stimulation in the heart, enzyme inhibition causes heart failure in ventricular trabeculae); Homo sapiens [Grimm 2005]
- ATP + [myosin light chain] -> ADP + [myosin light chain] phosphate; Homo sapiens, Oryctolagus cuniculus, Mus musculus, Gallus gallus, Mus musculus CF-1 [Dulyaninova 2004, Wadgaonkar 2003, Wadgaonkar 2005a, Tinsley 2004, Zhu 2003, Hong 2013, McGinnis 2015, Watari 2017, Burbank 2016, Pai 2020, Wang 2016, Song 2017]
- ATP + [myosin light chain] -> ADP + [myosin light chain] phosphate (activation of the enzyme is a key regulatory step in the modulation of endothelial permeability, central to parthogenesis of inflammatory lung disease is disruption of the endothelial barrier function); Homo sapiens [Tinsley 2004]
- ATP + [myosin light chain] -> ADP + [myosin light chain] phosphate (enzyme is regulating cytoskeletal rearrangement and cell motility); Homo sapiens [Adachi 2003]
- ATP + [myosin light chain] -> ADP + [myosin light chain] phosphate (myyosin II); Rattus norvegicus [Li 2016]
- ATP + [myosin light chain] -> ADP + [myosin light chain] phosphate (non-muscle myosin II); Gallus gallus [Vilitkevich 2015]
- ATP + [myosin light chain] -> ADP + [myosin light chain] phosphate (non-muscle myosin II and preferred substrate smooth muscle myosin II); Gallus gallus, Mus musculus [Alcala 2016, Chen 2014]
- ATP + [myosin light chain] -> ADP + [myosin light chain] phosphate (phosphorylation levels of MLC2v in the apex of the hearts. The MLC2v phosphorylation in strain C57BL/6N is significantly lower than that in C57BL/6J mice); Mus musculus, Mus musculus C57BL/6N/C57BL/6J [Taniguchi 2015]
- ATP + [myosin light chain] -> ADP + [myosin light chain] phosphate (smooth muscle myosin); Rattus norvegicus, Rattus norvegicus Wistar [Martinsen 2014]
- ATP + [myosin light chain] -> ADP + [myosin light chain] phosphate (smooth muscle myosin II); Homo sapiens [Hong 2015]
- ATP + [myosin light chain] -> ADP + [myosin light chain] phosphate (the endothelial isozyme is a mutifunctional contractile effector involved in vascular barrier regulation, leukocyte diapedesis, apoptosis, and angiogenesis); Homo sapiens [Wadgaonkar 2005b]
- ATP + [myosin light chain] -> ADP + [myosin light chain] phosphate (the multifunctional regulatory enzyme stimulates smooth muscle myosin ATPase activity by binding to the myosin heads without phosphorylating the myosin light chain, kinetics, overview); Bos taurus [Gao 2003]
- ATP + [myosin light chain] -> ADP + [myosin light chain] phosphate (the non-muscle myosin light chain kinase is involved in regulation of hepatic functions in response to intra- and extracellular signals); Oryctolagus cuniculus [Zhu 2003]
- ATP + [ventricular isoform of myosin regulatory light chain MLC2v] -> ADP + [ventricular isoform of myosin regulatory light chain MLC2v] phosphate; Homo sapiens [Kamikubo 2020]
- ATP + light chain myosin II -> ADP + phosphorylated light chain myosin II; Homo sapiens, Rattus norvegicus [Seguchi 2007, Tokuoka 2006]
- ATP + light chain myosin II -> ADP + phosphorylated light chain myosin II (MLC phosphorylation increases muscle contraction and plays a prominent role in skeletal muscle force potentiation of fast-twitch type IIb but not type I or IIa fibers, overview); Oryctolagus cuniculus [Ryder 2007]
- ATP + light chain myosin II -> ADP + phosphorylated light chain myosin II (MLCK plays a key role in the control of MLC-phosphorylation status, and it modulates barrier function through its regulation of intracellular contractile machinery, overview, endothelial mechanism of MLC-dependent barrier injury in burns, overview); Mus musculus [Reynoso 2007]
- ATP + light chain myosin II -> ADP + phosphorylated light chain myosin II (cardiac-MLCK is essential for normal cardiac development and function in zebrafish embryos, deletion of the gene encoding cardiac-MLCK is lethal for embryos); Danio rerio [Seguchi 2007]
- ATP + light chain myosin II -> ADP + phosphorylated light chain myosin II (causes endothelial contraction); Bos taurus [Behling-Kelly 2007]
- ATP + light chain myosin II -> ADP + phosphorylated light chain myosin II (cytokine-induced epithelial barrier dysfunction can be mediated by increased MLCK expression and subsequent myosin II regulatory light chain phosphorylation, the enzyme is involved in the inflammatory bowel disease); Homo sapiens [Blair 2006]
- ATP + light chain myosin II -> ADP + phosphorylated light chain myosin II (myosin II activation is essential for stress fiber and focal adhesion formation, and is implicated in integrin-mediated signaling events); Mus musculus [Connell 2006]
- ATP + light chain myosin II -> ADP + phosphorylated light chain myosin II (regulatory myosin chain, in thick filaments, isozyme L-MLCK plays a role in cytoskeleton organization); Oryctolagus cuniculus [Yang 2006]
- ATP + light chain myosin II -> ADP + phosphorylated light chain myosin II (roles of MLCK and ROCK on myosin II activation, overview, a global, MLCK-dependent increase in myosin II cortical contractility accompanies the metaphase-anaphase transition in sea urchin eggs, overview); Lytechinus pictus [Lucero 2006]
- ATP + light chain myosin II -> ADP + phosphorylated light chain myosin II (the enzyme is important in regulation of shape, adhesion and migration of fibrosarcoma cells, overview); Homo sapiens [Niggli 2006]
- ATP + myosin IIB -> ADP + phosphorylated myosin IIB; Gallus gallus [Dudnakova 2006]
- ATP + myosin light chain -> ADP + myosin light chain phosphate; Dictyostelium discoideum, Dictyostelium discoideum Ax-3, Rattus norvegicus, Oryctolagus cuniculus, Homo sapiens, Gallus gallus, Meleagris gallopavo, Bos taurus, Ovis aries, Sus scrofa, Limulus sp., Mus musculus, Mus musculus C57BL/6 [Tan 1990, Gallagher 1991a, Pires 1974, Pires 1977, Nagamoto 1984, Yang 1981, Hathaway 1979, Walsh 1982, Walsh 1979, Wolf 1980, Bartelt 1987, Yamazaki 1987, Pato 1991, Higashi 1983, Jinsart 1992, Adelstein 1981, Adelstein 1982, Conti 1991, Nunnally 1985, Leachman 1992, Bailin 1984, Sellers 1984, Ikebe 1992, Jinsart 1991a, Nakanishi 1992]

References:
[Deloukas 2001] Deloukas, P.; Matthews, L.H.; Ashurst, J.; Burton, J.; Gilbert, J.G.; et al. The DNA sequence and comparative analysis of human chromosome 20 (2001), Nature, 414, 865-871.
[Davis 2001] Davis, J.S.; Hassanzadeh, S.; Winitsky, S.; Lin, H.; Satorius, C.; Vemuri, R.; Aletras, A.H.; Wen, H.; Epstein, N.D. The overall pattern of cardiac contraction depends on a spatial gradient of myosin regulatory light chain phosphorylation (2001), Cell, 107, 631-641.
[Herring 1990] Herring, B.P.; Stull, J.T.; Gallagher, P.J. Domain characterization of rabbit skeletal muscle myosin light chain kinase (1990), J. Biol. Chem., 265, 1724-1730.
[Ikura 1992] Ikura, M.; Clore, G.M.; Gronenborn, A.M.; Zhu, G.; Klee, C.B.; Bax, A. Solution structure of a calmodulin-target peptide complex by multidimensional NMR (1992), Science, 256, 632-638.
[Takio 1985] Takio, K.; Blumenthal, D.K.; Edelman, A.M.; Walsh, K.A.; Krebs, E.G.; Titani, K. Amino acid sequence of an active fragment of rabbit skeletal muscle myosin light chain kinase (1985), Biochemistry, 24, 6028-6037.
[Takio 1986] Takio, K.; Blumenthal, D.K.; Walsh, K.A.; Titani, K.; Krebs, E.G. Amino acid sequence of rabbit skeletal muscle myosin light chain kinase (1986), Biochemistry, 25, 8049-8057.
[Roush 1988] Roush, C.L.; Kennelly, P.J.; Glaccum, M.B.; Helfman, D.M.; Scott, J.D.; Krebs, E.G. Isolation of the cDNA encoding rat skeletal muscle myosin light chain kinase. Sequence and tissue distribution (1988), J. Biol. Chem., 263, 10510-10516.
[Tan 1990] Tan, J.L.; Spudich, J.A. Dictyostelium myosin light chain kinase. Purification and characterization (1990), J. Biol. Chem., 265, 13818-13824.
[Gallagher 1991a] Gallagher, P.J.; Herring, B.P.; Griffin, S.A.; Stull, J.T. Molecular characterization of a mammalian smooth muscle myosin light chain kinase [published erratum appears in J Biol Chem 1992 May 5;267(13):9450] (1991), J. Biol. Chem., 266, 23936-23944.
[Kobayashi 1992] Kobayashi, H.; Inoue, A.; Mikawa, T.; Kuwayama, H.; Hotta, Y.; Masaki, T.; Ebashi, S. Isolation of cDNA for bovine stomach 155 kDa protein exhibiting myosin light chain kinase activity (1992), J. Biochem., 112, 786-791.
[Pires 1974] Pires, E.; Perry, S.V.; Thomas, M.A.W. Myosin light-chain kinase, a new enzyme from striated muscle (1974), FEBS Lett., 41, 292-296.
[Pires 1977] Pires, E.M.V.; Perry, S.V. Purification and properties of myosin light-chain kinase from fast skeletal muscle (1977), Biochem. J., 167, 137-146.
[Nagamoto 1984] Nagamoto, H.; Yagi, K. Properties of myosin light chain kinase prepared from rabbit skeletal muscle by an improved method (1984), J. Biochem., 95, 1119-1130.
[Yang 1981] Yang, H.H.; Boxer, L.A. Purification of myosin light chain kinase from rabbit polymorphonuclear leukocytes (1981), Pediatr. Res., 15, 229-234.
[Hathaway 1979] Hathaway, D.R.; Adelstein, R.S. Human platelet myosin light chain kinase requires the calcium-binding protein calmodulin for activity (1979), Proc. Natl. Acad. Sci. USA, 76, 1653-1657.
[Walsh 1982] Walsh, M.P.; Hinkins, S.; Flink, I.L.; Hartshorne, D.J. Bovine stomach myosin light chain kinase: purification, characterization, and comparison with the turkey gizzard enzyme (1982), Biochemistry, 21, 6890-6896.
[Walsh 1979] Walsh, M.P.; Vallet, B.; Autric, F.; Demaille, J.G. Purification and characterization of bovine cardiac calmodulin-dependent myosin light chain kinase (1979), J. Biol. Chem., 254, 12136-12144.
[Wolf 1980] Wolf, H.; Hofmann, F. Purification of myosin light chain kinase from bovine cardiac muscle (1980), Proc. Natl. Acad. Sci. USA, 77, 5852-5855.
[Bartelt 1987] Bartelt, D.C.; Moroney, S.; Wolff, D.J. Purification, characterization and substrate specificity of calmodulin-dependent myosin light-chain kinase from bovine brain (1987), Biochem. J., 247, 747-756.
[Yamazaki 1987] Yamazaki, K.; Itoh, K.; Sobue, K.; Mori, T.; Shibata, N. Purification of caldesmon and myosin light chain (MLC) kinase from arterial smooth muscle: comparisons with gizzard caldesmon and MLC kinase (1987), J. Biochem., 101, 1-9.
[Pato 1991] Pato, M.D.; Lye, S.J.; Kerc, E. Purification and characterization of pregnant sheep myometrium myosin light chain kinase (1991), Arch. Biochem. Biophys., 287, 24-32.
[Higashi 1983] Higashi, K.; Fukunaga, K.; Matsui, K.; Maeyama, M.; Miyamoto, E. Purification and characterization of myosin light-chain kinase from porcine myometrium and its phosphorylation and modulation by cyclic AMP-dependent protein kinase (1983), Biochim. Biophys. Acta, 747, 232-240.
[Jinsart 1992] Jinsart, W.; Ternai, B.; Polya, G.M. Inhibition of myosin light chain kinase, cAMP-dependent protein kinase, protein kinase C and of plant Ca(2+)-dependent protein kinase by anthraquinones (1992), Biol. Chem. Hoppe-Seyler, 373, 903-910.
[Adelstein 1981] Adelstein, R.S.; Klee, C.B. Purification and characterization of smooth muscle myosin light chain kinase (1981), J. Biol. Chem., 256, 7501-7509.
[Adelstein 1982] Adelstein, R.S.; Klee, C.B. Purification of smooth muscle myosin light-chain kinase (1982), Methods Enzymol., 85, 298-308.
[Conti 1991] Conti, M.A.; Adelstein, R.S. Purification and properties of myosin light chain kinases (1991), Methods Enzymol., 196, 34-47.
[Nunnally 1985] Nunnally, M.H.; Rybicki, S.B.; Stull, J.T. Characterization of chicken skeletal muscle myosin light chain kinase. Evidence for muscle-specific isozymes (1985), J. Biol. Chem., 260, 1020-1026.
[Leachman 1992] Leachman, S.A.; Gallagher, P.J.; Herring, B.P.; McPhaul, M.J.; Stull, J.T. Biochemical properties of chimeric skeletal and smooth muscle myosin light chain kinases (1992), J. Biol. Chem., 267, 4930-4938.
[Bailin 1984] Bailin, G. Structure and function of a calmodulin-dependent smooth muscle myosin light chain kinase (1984), Experientia, 40, 1185-1188.
[Sellers 1984] Sellers, J.R.; Harvey, E.V. Purification of myosin light chain kinase from Limulus muscle (1984), Biochemistry, 23, 5821-5826.
[Ikebe 1992] Ikebe, M.; Reardon, S.; Fay, F.S. Primary structure required for the inhibition of smooth muscle myosin light chain kinase (1992), FEBS Lett., 312, 245-248.
[Jinsart 1991a] Jinsart, W.; Ternai, B.; Polya, G.M. Inhibition of wheat embryo calcium-dependent protein kinase and avian myosin light chain kinase by flavonoids and related compounds (1991), Biol. Chem. Hoppe-Seyler, 372, 819-827.
[Nakanishi 1992] Nakanishi, S.; Kakita, S.; Takahashi, I.; Kawahara, K.; Tsukada, E.; Sano, T.; Yamada, K.; Yoshida, M.; Kase, H.; Matsuda, Y.; Hashimoto, Y.; Nonomura, Y. Wortmannin, a microbial product inhibitor of myosin light chain kinase (1992), J. Biol. Chem., 267, 2157-2163.
[Gao 2003] Gao, Y.; Kawano, K.; Yoshiyama, S.; Kawamichi, H.; Wang, X.; Nakamura, A.; Kohama, K. Myosin light chain kinase stimulates smooth muscle myosin ATPase activity by binding to the myosin heads without phosphorylating the myosin light chain (2003), Biochem. Biophys. Res. Commun., 305, 16-21.
[Grimm 2005] Grimm, M.; Haas, P.; Willipinski-Stapelfeldt, B.; Zimmermann, W.H.; Rau, T.; Pantel, K.; Weyand, M.; Eschenhagen, T. Key role of myosin light chain (MLC) kinase-mediated MLC2a phosphorylation in the alpha 1-adrenergic positive inotropic effect in human atrium (2005), Cardiovasc. Res., 65, 211-220.
[Deng 2005] Deng, M.; Williams, C.J.; Schultz, R.M. Role of MAP kinase and myosin light chain kinase in chromosome-induced development of mouse egg polarity (2005), Dev. Biol., 278, 358-366.
[Kudryashov 2004] Kudryashov, D.S.; Stepanova, O.V.; Vilitkevich, E.L.; Nikonenko, T.A.; Nadezhdina, E.S.; Shanina, N.A.; Lukas, T.J.; Van Eldik, L.J.; Watterson, D.M.; Shirinsky, V.P. Myosin light chain kinase (210 kDa) is a potential cytoskeleton integrator through its unique N-terminal domain (2004), Exp. Cell Res., 298, 407-417.
[Dulyaninova 2004] Dulyaninova, N.G.; Bresnick, A.R. The long myosin light chain kinase is differentially phosphorylated during interphase and mitosis (2004), Exp. Cell Res., 299, 303-314.
[Geguchadze 2004] Geguchadze, R.; Zhi, G.; Lau, K.S.; Isotani, E.; Persechini, A.; Kamm, K.E.; Stull, J.T. Quantitative measurements of Ca(2+)/calmodulin binding and activation of myosin light chain kinase in cells (2004), FEBS Lett., 557, 121-124.
[Adachi 2003] Adachi, T.; Stafford, S.; Kayaba, H.; Chihara, J.; Alam, R. Myosin light chain kinase mediates eosinophil chemotaxis in a mitogen-activated protein kinase-dependent manner (2003), J. Allergy Clin. Immunol., 111, 113-116.
[Clayburgh 2004] Clayburgh, D.R.; Rosen, S.; Witkowski, E.D.; Wang, F.; Blair, S.; Dudek, S.; Garcia, J.G.; Alverdy, J.C.; Turner, J.R. A differentiation-dependent splice variant of myosin light chain kinase, MLCK1, regulates epithelial tight junction permeability (2004), J. Biol. Chem., 279, 55506-55513.
[Wadgaonkar 2003] Wadgaonkar, R.; Nurmukhambetova, S.; Zaiman, A.L.; Garcia, J.G. Mutation analysis of the non-muscle myosin light chain kinase (MLCK) deletion constructs on CV1 fibroblast contractile activity and proliferation (2003), J. Cell. Biochem., 88, 623-634.
[Wadgaonkar 2005a] Wadgaonkar, R.; Linz-McGillem, L.; Zaiman, A.L.; Garcia, J.G. Endothelial cell myosin light chain kinase (MLCK) regulates TNFalpha-induced NFkappaB activity (2005), J. Cell. Biochem., 94, 351-364.
[Wadgaonkar 2005b] Wadgaonkar, R.; Dudek, S.M.; Zaiman, A.L.; Linz-McGillem, L.; Verin, A.D.; Nurmukhambetova, S.; Romer, L.H.; Garcia, J.G. Intracellular interaction of myosin light chain kinase with macrophage migration inhibition factor (MIF) in endothelium (2005), J. Cell. Biochem., 95, 849-858.
[Tinsley 2004] Tinsley, J.H.; Yuan, S.Y.; Wilson, E. Isoform-specific knockout of endothelial myosin light chain kinase: closing the gap on inflammatory lung disease (2004), Trends Pharmacol. Sci., 25, 64-66.
[Zhu 2003] Zhu, H.Q.; Wang, Y.; Hu, R.L.; Ren, B.; Zhou, Q.; Jiang, Z.K.; Gui, S.Y. Distribution and expression of non-muscle myosin light chain kinase in rabbit livers (2003), World J. Gastroenterol., 9, 2715-2719.
[Herring 2006] Herring, B.P.; El-Mounayri, O.; Gallagher, P.J.; Yin, F.; Zhou, J. Regulation of and telokin expression in smooth muscle tissues (2006), Am. J. Physiol., 291, C817-C827.
[Niggli 2006] Niggli, V.; Schmid, M.; Nievergelt, A. Differential roles of Rho-kinase and myosin light chain kinase in regulating shape, adhesion, and migration of HT1080 fibrosarcoma cells (2006), Biochem. Biophys. Res. Commun., 343, 602-608.
[Dudnakova 2006] Dudnakova, T.V.; Stepanova, O.V.; Dergilev, K.V.; Chadin, A.V.; Shekhonin, B.V.; Watterson, D.M.; Shirinsky, V.P. Myosin light chain kinase colocalizes with nonmuscle myosin IIB in myofibril precursors and sarcomeric Z-lines of cardiomyocytes (2006), Cell Motil. Cytoskeleton, 63, 375-383.
[Yang 2006] Yang, C.X.; Chen, H.Q.; Chen, C.; Yu, W.P.; Zhang, W.C.; Peng, Y.J.; He, W.Q.; Wei, D.M.; Gao, X.; Zhu, M.S. Microfilament-binding properties of N-terminal extension of the isoform of smooth muscle long myosin light chain kinase (2006), Cell Res., 16, 367-376.
[Gu 2006] Gu, L.Z.; Hu, W.Y.; Antic, N.; Mehta, R.; Turner, J.R.; de Lanerolle, P. Inhibiting myosin light chain kinase retards the growth of mammary and prostate cancer cells (2006), Eur. J. Cancer, 42, 948-957.
[Behling-Kelly 2007] Behling-Kelly, E.; McClenahan, D.; Kim, K.S.; Czuprynski, C.J. Viable "Haemophilus somnus" induces myosin light-chain kinase-dependent decrease in brain endothelial cell monolayer resistance (2007), Infect. Immun., 75, 4572-4581.
[Zhu 2006] Zhu, H.; Zhang, X.; Zuo, L.; Zhou, Q.; Gui, S.; Wei, W.; Wang, Y. Expression of myosin light chain kinase in kidney of streptozotocin-induced diabetic rats (2006), Int. J. Mol. Sci., 7, 510-518.
[Ryder 2007] Ryder, J.W.; Lau, K.S.; Kamm, K.E.; Stull, J.T. Enhanced skeletal muscle contraction with myosin light chain phosphorylation by a calmodulin-sensing kinase (2007), J. Biol. Chem., 282, 20447-20454.
[Connell 2006] Connell, L.E.; Helfman, D.M. Myosin light chain kinase plays a role in the regulation of epithelial cell survival (2006), J. Cell Sci., 119, 2269-2281.
[Seguchi 2007] Seguchi, O.; Takashima, S.; Yamazaki, S.; Asakura, M.; Asano, Y.; Shintani, Y.; Wakeno, M.; Minamino, T.; Kondo, H.; Furukawa, H.; Nakamaru, K.; Naito, A.; Takahashi, T.; Ohtsuka, T.; Kawakami, K.; Isomura, T.; Kitamura, S.; Tomoike, H.; Mochizuki, N.; Kitakaze, M. A cardiac myosin light chain kinase regulates sarcomere assembly in the vertebrate heart (2007), J. Clin. Invest., 117, 2812-2824.
[Afonso 2007] Afonso, P.V.; Ozden, S.; Prevost, M.C.; Schmitt, C.; Seilhean, D.; Weksler, B.; Couraud, P.O.; Gessain, A.; Romero, I.A.; Ceccaldi, P.E. Human blood-brain barrier disruption by retroviral-infected lymphocytes: role of myosin light chain kinase in endothelial tight-junction disorganization (2007), J. Immunol., 179, 2576-2583.
[Tokuoka 2006] Tokuoka, H.; Goda, Y. Myosin light chain kinase is not a regulator of synaptic vesicle trafficking during repetitive exocytosis in cultured hippocampal neurons (2006), J. Neurosci., 26, 11606-11614.
[Shimizu 2006] Shimizu, S.; Yoshida, T.; Wakamori, M.; Ishii, M.; Okada, T.; Takahashi, M.; Seto, M.; Sakurada, K.; Kiuchi, Y.; Mori, Y. Ca2+-calmodulin-dependent myosin light chain kinase is essential for activation of TRPC5 channels expressed in HEK293 cells (2006), J. Physiol., 570, 219-235.
[Blair 2006] Blair, S.A.; Kane, S.V.; Clayburgh, D.R.; Turner, J.R. Epithelial myosin light chain kinase expression and activity are upregulated in inflammatory bowel disease (2006), Lab. Invest., 86, 191-201.
[Lucero 2006] Lucero, A.; Stack, C.; Bresnick, A.R.; Shuster, C.B. A global, myosin light chain kinase-dependent increase in myosin II contractility accompanies the metaphase-anaphase transition in sea urchin eggs (2006), Mol. Biol. Cell, 17, 4093-4104.
[Lamprecht 2006] Lamprecht, R.; Margulies, D.S.; Farb, C.R.; Hou, M.; Johnson, L.R.; LeDoux, J.E. Myosin light chain kinase regulates synaptic plasticity and fear learning in the lateral amygdala (2006), Neuroscience, 139, 821-829.
[Reynoso 2007] Reynoso, R.; Perrin, R.M.; Breslin, J.W.; Daines, D.A.; Watson, K.D.; Watterson, D.M.; Wu, M.H.; Yuan, S. A role for long chain myosin light chain kinase (MLCK-210) in microvascular hyperpermeability during severe burns (2007), Shock, 28, 589-595.
[Injeti 2008] Injeti, E.R.; Sandoval, R.J.; Williams, J.M.; Smolensky, A.V.; Ford, L.E.; Pearce, W.J. Maximal stimulation-induced in situ myosin light chain kinase activity is upregulated in fetal compared to adult ovine carotid arteries (2008), Am. J. Physiol. Heart Circ. Physiol., 295, H2289-H2298.
[Nakamura 2008] Nakamura, A.; Xie, C.; Zhang, Y.; Gao, Y.; Wang, H.H.; Ye, L.H.; Kishi, H.; Okagaki, T.; Yoshiyama, S.; Hayakawa, K.; Ishikawa, R.; Kohama, K. Role of non-kinase activity of myosin light-chain kinase in regulating smooth muscle contraction, a review dedicated to Dr. Setsuro Ebashi (2008), Biochem. Biophys. Res. Commun., 369, 135-143.
[Zhou 2008] Zhou, X.; Liu, Y.; You, J.; Zhang, H.; Zhang, X.; Ye, L. Myosin light-chain kinase contributes to the proliferation and migration of breast cancer cells through cross-talk with activated ERK1/2 (2008), Cancer Lett., 270, 312-327.
[Chan 2008] Chan, J.Y.; Takeda, M.; Briggs, L.E.; Graham, M.L.; Lu, J.T.; Horikoshi, N.; Weinberg, E.O.; Aoki, H.; Sato, N.; Chien, K.R.; Kasahara, H. Identification of cardiac-specific myosin light chain kinase (2008), Circ. Res., 102, 571-580.
[Christie 2008] Christie, J.D.; Ma, S.F.; Aplenc, R.; Li, M.; Lanken, P.N.; Shah, C.V.; Fuchs, B.; Albelda, S.M.; Flores, C.; Garcia, J.G. Variation in the myosin light chain kinase gene is associated with development of acute lung injury after major trauma (2008), Crit. Care Med., 36, 2794-2800.
[He 2008] He, W.Q.; Peng, Y.J.; Zhang, W.C.; Lv, N.; Tang, J.; Chen, C.; Zhang, C.H.; Gao, S.; Chen, H.Q.; Zhi, G.; Feil, R.; Kamm, K.E.; Stull, J.T.; Gao, X.; Zhu, M.S. Myosin light chain kinase is central to smooth muscle contraction and required for gastrointestinal motility in mice (2008), Gastroenterology, 135, 610-620.
[Horman 2008] Horman, S.; Morel, N.; Vertommen, D.; Hussain, N.; Neumann, D.; Beauloye, C.; El Najjar, N.; Forcet, C.; Viollet, B.; Walsh, M.P.; Hue, L.; Rider, M.H. AMP-activated protein kinase phosphorylates and desensitizes smooth muscle myosin light chain kinase (2008), J. Biol. Chem., 283, 18505-18512.
[Chilcoat 2008] Chilcoat, C.D.; Sharief, Y.; Jones, S.L. Tonic protein kinase A activity maintains inactive beta2 integrins in unstimulated neutrophils by reducing myosin light-chain phosphorylation: role of myosin light-chain kinase and Rho kinase (2008), J. Leukoc. Biol., 83, 964-971.
[Feighery 2008] Feighery, L.M.; Cochrane, S.W.; Quinn, T.; Baird, A.W.; OToole, D.; Owens, S.E.; ODonoghue, D.; Mrsny, R.J.; Brayden, D.J. Myosin light chain kinase inhibition: correction of increased intestinal epithelial permeability in vitro (2008), Pharm. Res., 25, 1377-1386.
[Xie 2009] Xie, C.; Zhang, Y.; Wang, H.H.; Matsumoto, A.; Nakamura, A.; Ishikawa, R.; Yoshiyama, S.; Hayakawa, K.; Kohama, K.; Gao, Y. Calcium regulation of non-kinase and kinase activities of recombinant myosin light-chain kinase and its mutants (2009), IUBMB Life, 61, 1092-1098.
[Vilitkevich 2015] Vilitkevich, E.L.; Khapchaev, A.Y.; Kudryashov, D.S.; Nikashin, A.V.; Schavocky, J.P.; Lukas, T.J.; Watterson, D.M.; Shirinsky, V.P. Phosphorylation regulates interaction of 210-kDa myosin light chain kinase N-terminal domain with actin cytoskeleton (2015), Biochemistry (Moscow), 80, 1288-1297.
[Hong 2013] Hong, F.; Facemyer, K.C.; Carter, M.S.; Jackson, d.e.l..R.; Haldeman, B.D.; Ruana, N.; Sutherland, C.; Walsh, M.P.; Cremo, C.R.; Baker, J.E. Kinetics of myosin light chain kinase activation of smooth muscle myosin in an in vitro model system (2013), Biochemistry, 52, 8489-8500.
[McGinnis 2015] McGinnis, L.A.; Lee, H.J.; Robinson, D.N.; Evans, J.P. MAPK3/1 (ERK1/2) and myosin light chain kinase in mammalian eggs affect myosin-II function and regulate the metaphase II state in a calcium- and zinc-dependent manner (2015), Biol. Reprod., 92, 146.
[Alcala 2016] Alcala, D.B.; Haldeman, B.D.; Brizendine, R.K.; Krenc, A.K.; Baker, J.E.; Rock, R.S.; Cremo, C.R. Myosin light chain kinase steady-state kinetics: comparison of smooth muscle myosin II and nonmuscle myosin IIB as substrates (2016), Cell Biochem. Funct., 34, 469-474.
[Martinsen 2014] Martinsen, A.; Dessy, C.; Morel, N. Regulation of calcium channels in smooth muscle: new insights into the role of myosin light chain kinase (2014), Channels, 8, 402-413.
[Chen 2014] Chen, C.; Tao, T.; Wen, C.; He, W.Q.; Qiao, Y.N.; Gao, Y.Q.; Chen, X.; Wang, P.; Chen, C.P.; Zhao, W.; Chen, H.Q.; Ye, A.P.; Peng, Y.J.; Zhu, M.S. Myosin light chain kinase (MLCK) regulates cell migration in a myosin regulatory light chain phosphorylation-independent mechanism (2014), J. Biol. Chem., 289, 28478-28488.
[Lou 2015] Lou, S.S.; Diz-Munoz, A.; Weiner, O.D.; Fletcher, D.A.; Theriot, J.A. Myosin light chain kinase regulates cell polarization independently of membrane tension or Rho kinase (2015), J. Cell Biol., 209, 275-288.
[Hong 2015] Hong, F.; Brizendine, R.K.; Carter, M.S.; Alcala, D.B.; Brown, A.E.; Chattin, A.M.; Haldeman, B.D.; Walsh, M.P.; Facemyer, K.C.; Baker, J.E.; Cremo, C.R. Diffusion of myosin light chain kinase on actin: A mechanism to enhance myosin phosphorylation rates in smooth muscle (2015), J. Gen. Physiol., 146, 267-280.
[Li 2016] Li, L.; Wu, X.; Yue, H.Y.; Zhu, Y.C.; Xu, J. Myosin light chain kinase facilitates endocytosis of synaptic vesicles at hippocampal boutons (2016), J. Neurochem., 138, 60-73.
[Shen 2015] Shen, K.; Ramirez, B.; Mapes, B.; Shen, G.R.; Gokhale, V.; Brown, M.E.; Santarsiero, B.; Ishii, Y.; Dudek, S.M.; Wang, T.; Garcia, J.G. Structure-function analysis of the non-muscle myosin light chain kinase (nmMLCK) isoform by NMR spectroscopy and molecular modeling: influence of MYLK variants (2015), PLoS ONE, 10, e0130515.
[Taniguchi 2015] Taniguchi, M.; Okamoto, R.; Ito, M.; Goto, I.; Fujita, S.; Konishi, K.; Mizutani, H.; Dohi, K.; Hartshorne, D.J.; Itoh, T. New isoform of cardiac myosin light chain kinase and the role of cardiac myosin phosphorylation in alpha1-adrenoceptor mediated inotropic response (2015), PLoS ONE, 10, e0141130.
[Watari 2017] Watari, A.; Sakamoto, Y.; Hisaie, K.; Iwamoto, K.; Fueta, M.; Yagi, K.; Kondoh, M. Rebeccamycin attenuates TNF-alpha-induced intestinal epithelial barrier dysfunction by inhibiting myosin light chain kinase production (2017), Cell. Physiol. Biochem., 41, 1924-1934 .
[Burbank 2016] Burbank, M.G.; Burban, A.; Sharanek, A.; Weaver, R.J.; Guguen-Guillouzo, C.; Guillouzo, A. Early alterations of bile canaliculi dynamics and the Rho kinase/myosin light chain kinase pathway are characteristics of drug-induced intrahepatic cholestasis (2016), Drug Metab. Dispos., 44, 1780-1793 .
[Pai 2020] Pai, Y.C.; Weng, L.T.; Wei, S.C.; Wu, L.L.; Shih, D.Q.; Targan, S.R.; Turner, J.R.; Yu, L.C. Gut microbial transcytosis induced by tumor necrosis factor-like 1A-dependent activation of a myosin light chain kinase splice variant contributes to inflammatory bowel disease (2020), J. Crohns Colitis, 2021, 258-272 .
[Kamikubo 2020] Kamikubo, K.; Tsukamoto, O.; Uyama-Saito, Y.; Oya, R.; Tsubota, T.; Fujino, N.; Asano, Y.; Kato, H.; Matsuoka, K.; Takashima, S. Non-radioactive in vitro cardiac myosin light chain kinase assays (2020), J. Vis. Exp., 160, e61168 .
[Wang 2016] Wang, T.; Mathew, B.; Wu, X.; Shimizu, Y.; Rizzo, A.N.; Dudek, S.M.; Weichselbaum, R.R.; Jacobson, J.R.; Hecker, L.; Garcia, J.G. Nonmuscle myosin light chain kinase activity modulates radiation-induced lung injury (2016), Pulm. Circ., 6, 234-239 .
[Song 2017] Song, K.H.; Lee, J.; Jung, H.R.; Park, H.; Doh, J. Turning behaviors of T cells climbing up ramp-like structures are regulated by myosin light chain kinase activity and lamellipodia formation (2017), Sci. Rep., 7, 11533 .